Reaction: NADH + (2S)-liquiritigenin + O2 = Licodione + NAD(+) + H2O
Mass and charge balanced.
Compounds:
- NADH (MNXM10; chebi:57945), C21H27N7O14P2, charge -2, SMILES NC(=O)C1=CN([C@@H]2O[C@H](COP(=O)([O-])OP(=O)([O-])OC[C@H]3O[C@@H](N4C=NC5=C4N=CN=C5N)[C@H](O)[C@@H]3O)[C@@H](O)[C@H]2O)C=CC1
- (2S)-liquiritigenin (MNXM1370925; chebi:28777), C15H12O4, charge 0, SMILES O=C1C[C@@H](C2=CC=C(O)C=C2)OC2=C1C=CC(O)=C2
- O2 (MNXM735438; chebi:15379), O2, charge 0, SMILES O=O
- Licodione (MNXM732887; seedM:cpd01119), C15H11O5, charge -1, SMILES O=C(C=C([O-])C1=CC=C(O)C=C1)C1=CC=C(O)C=C1O
- NAD(+) (MNXM8; chebi:57540), C21H26N7O14P2, charge -1, SMILES NC(=O)C1=CC=C[N+]([C@@H]2O[C@H](COP(=O)([O-])OP(=O)([O-])OC[C@H]3O[C@@H](N4C=NC5=C4N=CN=C5N)[C@H](O)[C@@H]3O)[C@@H](O)[C@H]2O)=C1
- H2O (WATER; mnx:WATER), H2O, charge 0, SMILES [H]O[H]

The same reaction in each source database:
- ModelSEED: NADH + O2 + H+ + Liquiritigenin = H2O + NAD + Licodione

Names: liquiritigenin,NADPH:oxygen oxidoreductase (licodione-forming); 1.14.13.87-RXN.c.metaexp.NAD_NADH; licodione synthase; 1.14.13.87-RXN.r.plantexp.NAD_NADH
EC numbers: 1.14.13.87 (Transferred entry: 1.14.14.140)
Source identifiers: ModelSEED rxn35622, ModelSEED rxn37584
MetaNetX MNXR180997
